Curated chemical-gene interactions, Comparative Toxicogenomics Database
Organism: organism not stated

Interactions in context:
- the compound binds to and results in increased activity of CAPN1 protein (PMID 24440569)
- the compound binds to and results in increased activity of GPER1 protein (PMID 21984484, 22645130)

Compound: 1-(4-(6-bromobenzo(1,3)dioxol-5-yl)-3a,4,5,9b-tetrahydro-3H-cyclopenta(c)quinolin-8-yl)ethanone (MeSH C517943)
